Reaction: ATP + (2R,3R,4R,5R)-2-(6-aminopurin-9-yl)-5-(phosphoarsonoethyl)oxolane-3,4-diol <-> ADP + (2RS)-4-Arsono-2-hydroxybutanoate (SABIO-RK)